demethylmenaquinone methyltransferase
Rhea reaction RHEA:42640 (part 2 of 2)

- Mycobacterium bovis (strain ATCC BAA-935 / AF2122/97): menG, Demethylmenaquinone methyltransferase (P0A639; by sequence model)
- Mycobacterium bovis (strain BCG / Pasteur 1173P2): menG, Demethylmenaquinone methyltransferase (A1KG35; by sequence model)
- Mycobacterium bovis (strain BCG / Tokyo 172 / ATCC 35737 / TMC 1019): menG, Demethylmenaquinone methyltransferase (C1AKN8; by sequence model)
- Mycobacterium leprae (strain TN): menG, Demethylmenaquinone methyltransferase (Q9CBA8; by sequence model)
- Mycobacterium marinum (strain ATCC BAA-535 / M): menG, Demethylmenaquinone methyltransferase (B2HRQ2; by sequence model)
- Mycobacterium sp. (strain JLS): menG, Demethylmenaquinone methyltransferase (A3PUJ1; by sequence model)
- Mycobacterium sp. (strain KMS): menG, Demethylmenaquinone methyltransferase (A1UAY5; by sequence model)
- Mycobacterium sp. (strain MCS): menG, Demethylmenaquinone methyltransferase (Q1BE01; by sequence model)
- Mycobacterium tuberculosis (strain ATCC 25177 / H37Ra): menG, Demethylmenaquinone methyltransferase (A5TZT8; by sequence model)
- Mycobacterium tuberculosis (strain ATCC 25618 / H37Rv): menG, Demethylmenaquinone methyltransferase (P9WFR3; by sequence model)
- Mycobacterium tuberculosis (strain CDC 1551 / Oshkosh): menG, Demethylmenaquinone methyltransferase (P9WFR2; by sequence model)
- Mycobacterium ulcerans (strain Agy99): menG, Demethylmenaquinone methyltransferase (A0PLV5; by sequence model)
- Mycobacteroides abscessus (strain ATCC 19977 / DSM 44196 / CCUG 20993 / CIP 104536 / JCM 13569 / NCTC 13031 / TMC 1543 / L948) (Mycobacterium abscessus): menG, Demethylmenaquinone methyltransferase (B1MHC3; by sequence model)
- Mycolicibacterium gilvum (strain PYR-GCK) (Mycobacterium gilvum (strain PYR-GCK)): menG, Demethylmenaquinone methyltransferase (A4T183; by sequence model)
- Mycolicibacterium paratuberculosis (strain ATCC BAA-968 / K-10) (Mycobacterium paratuberculosis): menG, Demethylmenaquinone methyltransferase (Q73SL8; by sequence model)
- Mycolicibacterium smegmatis (strain ATCC 700084 / mc(2)155) (Mycobacterium smegmatis): menG, Demethylmenaquinone methyltransferase (A0QRH1; by sequence model)
- Mycolicibacterium vanbaalenii (strain DSM 7251 / JCM 13017 / BCRC 16820 / KCTC 9966 / NRRL B-24157 / PYR-1) (Mycobacterium vanbaalenii): menG, Demethylmenaquinone methyltransferase (A1T3S1; by sequence model)
- Neisseria gonorrhoeae (strain ATCC 700825 / FA 1090): ubiE, Ubiquinone/menaquinone biosynthesis C-methyltransferase UbiE (Q5F9R9; by sequence model)
- Neisseria gonorrhoeae (strain NCCP11945): ubiE, Ubiquinone/menaquinone biosynthesis C-methyltransferase UbiE (B4RK11; by sequence model)
- Neisseria meningitidis serogroup A / serotype 4A (strain DSM 15465 / Z2491): ubiE, Ubiquinone/menaquinone biosynthesis C-methyltransferase UbiE (Q9JV83; by sequence model)
- Neisseria meningitidis serogroup B (strain ATCC BAA-335 / MC58): ubiE, Ubiquinone/menaquinone biosynthesis C-methyltransferase UbiE (Q9K075; by sequence model)
- Neisseria meningitidis serogroup C (strain 053442): ubiE, Ubiquinone/menaquinone biosynthesis C-methyltransferase UbiE (A9M3A0; by sequence model)
- Neisseria meningitidis serogroup C / serotype 2a (strain ATCC 700532 / DSM 15464 / FAM18): ubiE, Ubiquinone/menaquinone biosynthesis C-methyltransferase UbiE (A1KT06; by sequence model)
- Nitrobacter hamburgensis (strain DSM 10229 / NCIMB 13809 / X14): ubiE, Ubiquinone/menaquinone biosynthesis C-methyltransferase UbiE (Q1QS47; by sequence model)
- Nitrosomonas europaea (strain ATCC 19718 / CIP 103999 / KCTC 2705 / NBRC 14298): ubiE, Ubiquinone/menaquinone biosynthesis C-methyltransferase UbiE (Q81ZZ8; by sequence model)
- Nitrosospira multiformis (strain ATCC 25196 / NCIMB 11849 / C 71): ubiE, Ubiquinone/menaquinone biosynthesis C-methyltransferase UbiE (Q2Y6R0; by sequence model)
- Nocardia farcinica (strain IFM 10152): menG, Demethylmenaquinone methyltransferase (Q5YPB0; by sequence model)
- Nocardioides sp. (strain ATCC BAA-499 / JS614): menG, Demethylmenaquinone methyltransferase (A1SE26; by sequence model)
- Oceanobacillus iheyensis (strain DSM 14371 / CIP 107618 / JCM 11309 / KCTC 3954 / HTE831): menG, Demethylmenaquinone methyltransferase (Q8CWG0; by sequence model)
- Paenarthrobacter aurescens (strain TC1): menG, Demethylmenaquinone methyltransferase (A1R990; by sequence model)
- Paraburkholderia phymatum (strain DSM 17167 / CIP 108236 / LMG 21445 / STM815) (Burkholderia phymatum): ubiE, Ubiquinone/menaquinone biosynthesis C-methyltransferase UbiE (B2JCU8; by sequence model)
- Paraburkholderia phytofirmans (strain DSM 17436 / LMG 22146 / PsJN) (Burkholderia phytofirmans): ubiE, Ubiquinone/menaquinone biosynthesis C-methyltransferase UbiE (B2SX35; by sequence model)
- Paraburkholderia xenovorans (strain LB400): ubiE, Ubiquinone/menaquinone biosynthesis C-methyltransferase UbiE (Q145P0; by sequence model)
- Paracoccus denitrificans (strain Pd 1222): ubiE, Ubiquinone/menaquinone biosynthesis C-methyltransferase UbiE (A1BAN1; by sequence model)
- Parafrankia sp. (strain EAN1pec): menG, Demethylmenaquinone methyltransferase (A8LCA4; by sequence model)
- Pasteurella multocida (strain Pm70): ubiE, Ubiquinone/menaquinone biosynthesis C-methyltransferase UbiE (Q9CKD6; by sequence model)
- Pectobacterium atrosepticum (strain SCRI 1043 / ATCC BAA-672) (Erwinia carotovora subsp. atroseptica): ubiE, Ubiquinone/menaquinone biosynthesis C-methyltransferase UbiE (Q6DAQ7; by sequence model)
- Pectobacterium carotovorum subsp. carotovorum (strain PC1): ubiE, Ubiquinone/menaquinone biosynthesis C-methyltransferase UbiE (C6DI77; by sequence model)
- Phenylobacterium zucineum (strain HLK1): ubiE, Ubiquinone/menaquinone biosynthesis C-methyltransferase UbiE (B4RC42; by sequence model)
- Phocaeicola vulgatus (strain ATCC 8482 / DSM 1447 / JCM 5826 / CCUG 4940 / NBRC 14291 / NCTC 11154) (Bacteroides vulgatus): menG, Demethylmenaquinone methyltransferase (A6L3D5; by sequence model)
- Photorhabdus laumondii subsp. laumondii (strain DSM 15139 / CIP 105565 / TT01) (Photorhabdus luminescens subsp. laumondii): ubiE, Ubiquinone/menaquinone biosynthesis C-methyltransferase UbiE (Q7MZ81; by sequence model)
- Porphyromonas gingivalis (strain ATCC 33277 / DSM 20709 / CIP 103683 / JCM 12257 / NCTC 11834 / 2561): menG, Demethylmenaquinone methyltransferase (B2RJE9; by sequence model)
- Porphyromonas gingivalis (strain ATCC BAA-308 / W83): menG, Demethylmenaquinone methyltransferase (Q7MVR7; by sequence model)
- Proteus mirabilis (strain HI4320): ubiE, Ubiquinone/menaquinone biosynthesis C-methyltransferase UbiE (B4EWC9; by sequence model)
- Protochlamydia amoebophila (strain UWE25): menG, Demethylmenaquinone methyltransferase (Q6MCB5; by sequence model)
- Pseudoalteromonas translucida (strain TAC 125): ubiE, Ubiquinone/menaquinone biosynthesis C-methyltransferase UbiE (Q3IJV7; by sequence model)
- Pseudomonas aeruginosa (strain ATCC 15692 / DSM 22644 / CIP 104116 / JCM 14847 / LMG 12228 / 1C / PRS 101 / PAO1): ubiE, Ubiquinone/menaquinone biosynthesis C-methyltransferase UbiE (Q9HUC0; by sequence model)
- Pseudomonas aeruginosa (strain LESB58): ubiE, Ubiquinone/menaquinone biosynthesis C-methyltransferase UbiE (B7V3F6; by sequence model)
- Pseudomonas aeruginosa (strain UCBPP-PA14): ubiE, Ubiquinone/menaquinone biosynthesis C-methyltransferase UbiE (Q02EV4; by sequence model)
- Pseudomonas entomophila (strain DSM 28517 / CCUG 61470 / CECT 7985 / L48): ubiE, Ubiquinone/menaquinone biosynthesis C-methyltransferase UbiE (Q1I3T0; by sequence model)
- Pseudomonas fluorescens (strain Pf0-1): ubiE, Ubiquinone/menaquinone biosynthesis C-methyltransferase UbiE (Q3KJC5; by sequence model)
- Pseudomonas fluorescens (strain SBW25): ubiE, Ubiquinone/menaquinone biosynthesis C-methyltransferase UbiE (C3K8U4; by sequence model)
- Pseudomonas paraeruginosa (strain DSM 24068 / PA7) (Pseudomonas aeruginosa (strain PA7)): ubiE, Ubiquinone/menaquinone biosynthesis C-methyltransferase UbiE (A6VDI6; by sequence model)
- Pseudomonas putida (Arthrobacter siderocapsulatus): ubiE, Ubiquinone/menaquinone biosynthesis C-methyltransferase UbiE (Q9Z439; by sequence model)
- Pseudomonas putida (strain ATCC 47054 / DSM 6125 / CFBP 8728 / NCIMB 11950 / KT2440): ubiE, Ubiquinone/menaquinone biosynthesis C-methyltransferase UbiE (Q88D17; by sequence model)
- Pseudomonas putida (strain ATCC 700007 / DSM 6899 / JCM 31910 / BCRC 17059 / LMG 24140 / F1): ubiE, Ubiquinone/menaquinone biosynthesis C-methyltransferase UbiE (A5WA45; by sequence model)
- Pseudomonas putida (strain GB-1): ubiE, Ubiquinone/menaquinone biosynthesis C-methyltransferase UbiE (B0KM36; by sequence model)
- Pseudomonas putida (strain W619): ubiE, Ubiquinone/menaquinone biosynthesis C-methyltransferase UbiE (B1J2S8; by sequence model)
- Pseudomonas savastanoi pv. phaseolicola (strain 1448A / Race 6) (Pseudomonas syringae pv. phaseolicola (strain 1448A / Race 6)): ubiE, Ubiquinone/menaquinone biosynthesis C-methyltransferase UbiE (Q48PJ4; by sequence model)
- Pseudomonas syringae pv. syringae (strain B728a): ubiE, Ubiquinone/menaquinone biosynthesis C-methyltransferase UbiE (Q4ZZG3; by sequence model)
- Pseudomonas syringae pv. tomato (strain ATCC BAA-871 / DC3000): ubiE, Ubiquinone/menaquinone biosynthesis C-methyltransferase UbiE (Q87UZ2; by sequence model)
- Psychromonas ingrahamii (strain DSM 17664 / CCUG 51855 / 37): ubiE, Ubiquinone/menaquinone biosynthesis C-methyltransferase UbiE (A1SRS4; by sequence model)
- Ralstonia nicotianae (strain ATCC BAA-1114 / GMI1000) (Ralstonia solanacearum): ubiE, Ubiquinone/menaquinone biosynthesis C-methyltransferase UbiE (Q8Y278; by sequence model)
- Ralstonia pickettii (strain 12J): ubiE, Ubiquinone/menaquinone biosynthesis C-methyltransferase UbiE (B2UFG8; by sequence model)
- Renibacterium salmoninarum (strain ATCC 33209 / DSM 20767 / JCM 11484 / NBRC 15589 / NCIMB 2235): menG, Demethylmenaquinone methyltransferase (A9WRT1; by sequence model)
- Rhizobium etli (strain ATCC 51251 / DSM 11541 / JCM 21823 / NBRC 15573 / CFN 42): ubiE, Ubiquinone/menaquinone biosynthesis C-methyltransferase UbiE (Q2KDB0; by sequence model)
- Rhizobium etli (strain CIAT 652): ubiE, Ubiquinone/menaquinone biosynthesis C-methyltransferase UbiE (B3PZ92; by sequence model)
- Rhizobium johnstonii (strain DSM 114642 / LMG 32736 / 3841) (Rhizobium leguminosarum bv. viciae): ubiE, Ubiquinone/menaquinone biosynthesis C-methyltransferase UbiE (Q1MME0; by sequence model)
- Rhizobium leguminosarum bv. trifolii (strain WSM2304): ubiE, Ubiquinone/menaquinone biosynthesis C-methyltransferase UbiE (B5ZYK8; by sequence model)
- Rhizobium meliloti (strain 1021) (Ensifer meliloti) (Sinorhizobium meliloti): ubiE, Ubiquinone/menaquinone biosynthesis C-methyltransferase UbiE (Q92SK7; by sequence model)
- Rhizobium rhizogenes (strain K84 / ATCC BAA-868) (Agrobacterium radiobacter): ubiE, Ubiquinone/menaquinone biosynthesis C-methyltransferase UbiE (B9J7S8; by sequence model)
- Rhodopirellula baltica (strain DSM 10527 / NCIMB 13988 / SH1): menG, Demethylmenaquinone methyltransferase (P59912; by sequence model)
- Rhodopseudomonas palustris (strain ATCC BAA-98 / CGA009): ubiE, Ubiquinone/menaquinone biosynthesis C-methyltransferase UbiE (Q6NDM2; by sequence model)
- Rhodopseudomonas palustris (strain BisB5): ubiE, Ubiquinone/menaquinone biosynthesis C-methyltransferase UbiE (Q13EN8; by sequence model)
- Rhodopseudomonas palustris (strain HaA2): ubiE, Ubiquinone/menaquinone biosynthesis C-methyltransferase UbiE (Q2J2H9; by sequence model)
- Rhodopseudomonas palustris (strain TIE-1): ubiE, Ubiquinone/menaquinone biosynthesis C-methyltransferase UbiE (B3Q619; by sequence model)
- Rickettsia africae (strain ESF-5): ubiE, Ubiquinone/menaquinone biosynthesis C-methyltransferase UbiE (C3PLF4; by sequence model)
- Rickettsia akari (strain Hartford): ubiE, Ubiquinone/menaquinone biosynthesis C-methyltransferase UbiE (A8GPI0; by sequence model)
- Rickettsia bellii (strain OSU 85-389): ubiE, Ubiquinone/menaquinone biosynthesis C-methyltransferase UbiE (A8GXR2; by sequence model)
- Rickettsia bellii (strain RML369-C): ubiE, Ubiquinone/menaquinone biosynthesis C-methyltransferase UbiE (Q1RJY5; by sequence model)
- Rickettsia canadensis (strain McKiel): ubiE, Ubiquinone/menaquinone biosynthesis C-methyltransferase UbiE (A8EZP4; by sequence model)
- Rickettsia conorii (strain ATCC VR-613 / Malish 7): ubiE, Ubiquinone/menaquinone biosynthesis C-methyltransferase UbiE (Q92GT5; by sequence model)
- Rickettsia felis (strain ATCC VR-1525 / URRWXCal2) (Rickettsia azadi): ubiE, Ubiquinone/menaquinone biosynthesis C-methyltransferase UbiE (Q4UMW4; by sequence model)
- Rickettsia massiliae (strain Mtu5): ubiE, Ubiquinone/menaquinone biosynthesis C-methyltransferase UbiE (A8F2G9; by sequence model)
- Rickettsia peacockii (strain Rustic): ubiE, Ubiquinone/menaquinone biosynthesis C-methyltransferase UbiE (C4K2K3; by sequence model)
- Rickettsia prowazekii (strain Madrid E): ubiE, Ubiquinone/menaquinone biosynthesis C-methyltransferase UbiE (Q9ZCP3; by sequence model)
- Rickettsia rickettsii (strain Iowa): ubiE, Ubiquinone/menaquinone biosynthesis C-methyltransferase UbiE (B0BUT9; by sequence model)
- Rickettsia rickettsii (strain Sheila Smith): ubiE, Ubiquinone/menaquinone biosynthesis C-methyltransferase UbiE (A8GT99; by sequence model)
- Rickettsia typhi (strain ATCC VR-144 / Wilmington): ubiE, Ubiquinone/menaquinone biosynthesis C-methyltransferase UbiE (Q68W57; by sequence model)
- Roseiflexus castenholzii (strain DSM 13941 / HLO8): menG, Demethylmenaquinone methyltransferase (A7NF26; by sequence model)
- Roseiflexus sp. (strain RS-1): menG, Demethylmenaquinone methyltransferase (A5UVB2; by sequence model)
- Roseobacter denitrificans (strain ATCC 33942 / OCh 114) (Erythrobacter sp. (strain OCh 114)) (Roseobacter denitrificans): ubiE, Ubiquinone/menaquinone biosynthesis C-methyltransferase UbiE (Q16DL1; by sequence model)
- Rubrivivax gelatinosus (strain NBRC 100245 / IL144): ubiE, Ubiquinone/menaquinone biosynthesis C-methyltransferase UbiE (Q9JPD1; by sequence model)
- Ruegeria sp. (strain TM1040) (Silicibacter sp.): ubiE, Ubiquinone/menaquinone biosynthesis C-methyltransferase UbiE (Q1GC56; by sequence model)
- Saccharophagus degradans (strain 2-40 / ATCC 43961 / DSM 17024): ubiE, Ubiquinone/menaquinone biosynthesis C-methyltransferase UbiE (Q21H69; by sequence model)
- Salmonella agona (strain SL483): ubiE, Ubiquinone/menaquinone biosynthesis C-methyltransferase UbiE (B5EZU8; by sequence model)
- Salmonella arizonae (strain ATCC BAA-731 / CDC346-86 / RSK2980): ubiE, Ubiquinone/menaquinone biosynthesis C-methyltransferase UbiE (A9MIY3; by sequence model)
- Salmonella choleraesuis (strain SC-B67): ubiE, Ubiquinone/menaquinone biosynthesis C-methyltransferase UbiE (Q57HN8; by sequence model)
- Salmonella dublin (strain CT_02021853): ubiE, Ubiquinone/menaquinone biosynthesis C-methyltransferase UbiE (B5FNW6; by sequence model)
- Salmonella enteritidis PT4 (strain P125109): ubiE, Ubiquinone/menaquinone biosynthesis C-methyltransferase UbiE (B5QW73; by sequence model)
- Salmonella gallinarum (strain 287/91 / NCTC 13346): ubiE, Ubiquinone/menaquinone biosynthesis C-methyltransferase UbiE (B5RFM8; by sequence model)
- Salmonella heidelberg (strain SL476): ubiE, Ubiquinone/menaquinone biosynthesis C-methyltransferase UbiE (B4TBR3; by sequence model)
- Salmonella newport (strain SL254): ubiE, Ubiquinone/menaquinone biosynthesis C-methyltransferase UbiE (B4SZ73; by sequence model)
- Salmonella paratyphi A (strain AKU_12601): ubiE, Ubiquinone/menaquinone biosynthesis C-methyltransferase UbiE (B5BIX9; by sequence model)
- Salmonella paratyphi A (strain ATCC 9150 / SARB42): ubiE, Ubiquinone/menaquinone biosynthesis C-methyltransferase UbiE (Q5PKP4; by sequence model)
- Salmonella paratyphi B (strain ATCC BAA-1250 / SPB7): ubiE, Ubiquinone/menaquinone biosynthesis C-methyltransferase UbiE (A9MY97; by sequence model)
- Salmonella paratyphi C (strain RKS4594): ubiE, Ubiquinone/menaquinone biosynthesis C-methyltransferase UbiE (C0Q3E1; by sequence model)
- Salmonella schwarzengrund (strain CVM19633): ubiE, Ubiquinone/menaquinone biosynthesis C-methyltransferase UbiE (B4TNX9; by sequence model)
- Salmonella typhi: ubiE, Ubiquinone/menaquinone biosynthesis C-methyltransferase UbiE (P0A2K6; by sequence model)
- Salmonella typhimurium (strain LT2 / SGSC1412 / ATCC 700720): ubiE, Ubiquinone/menaquinone biosynthesis C-methyltransferase UbiE (P0A2K5; by sequence model)
- Serratia proteamaculans (strain 568): ubiE, Ubiquinone/menaquinone biosynthesis C-methyltransferase UbiE (A8G8B8; by sequence model)
- Shewanella amazonensis (strain ATCC BAA-1098 / SB2B): ubiE, Ubiquinone/menaquinone biosynthesis C-methyltransferase UbiE (A1SAJ8; by sequence model)
- Shewanella baltica (strain OS155 / ATCC BAA-1091): ubiE, Ubiquinone/menaquinone biosynthesis C-methyltransferase UbiE (A3D9F2; by sequence model)
- Shewanella baltica (strain OS185): ubiE, Ubiquinone/menaquinone biosynthesis C-methyltransferase UbiE (A6WIE9; by sequence model)
- Shewanella baltica (strain OS195): ubiE, Ubiquinone/menaquinone biosynthesis C-methyltransferase UbiE (A9KYL8; by sequence model)
- Shewanella baltica (strain OS223): ubiE, Ubiquinone/menaquinone biosynthesis C-methyltransferase UbiE (B8E6B6; by sequence model)
- Shewanella denitrificans (strain OS217 / ATCC BAA-1090 / DSM 15013): ubiE, Ubiquinone/menaquinone biosynthesis C-methyltransferase UbiE (Q12S23; by sequence model)
- Shewanella frigidimarina (strain NCIMB 400): ubiE, Ubiquinone/menaquinone biosynthesis C-methyltransferase UbiE (Q088H8; by sequence model)
- Shewanella halifaxensis (strain HAW-EB4): ubiE, Ubiquinone/menaquinone biosynthesis C-methyltransferase UbiE (B0TJ16; by sequence model)
- Shewanella loihica (strain ATCC BAA-1088 / PV-4): ubiE, Ubiquinone/menaquinone biosynthesis C-methyltransferase UbiE (A3QIE1; by sequence model)
- Shewanella oneidensis (strain ATCC 700550 / JCM 31522 / CIP 106686 / LMG 19005 / NCIMB 14063 / MR-1): ubiE, Ubiquinone/menaquinone biosynthesis C-methyltransferase UbiE (Q8E9R7; by sequence model)
- Shewanella pealeana (strain ATCC 700345 / ANG-SQ1): ubiE, Ubiquinone/menaquinone biosynthesis C-methyltransferase UbiE (A8H966; by sequence model)
- Shewanella piezotolerans (strain WP3 / JCM 13877): ubiE, Ubiquinone/menaquinone biosynthesis C-methyltransferase UbiE (B8CI06; by sequence model)
- Shewanella putrefaciens (strain CN-32 / ATCC BAA-453): ubiE, Ubiquinone/menaquinone biosynthesis C-methyltransferase UbiE (A4Y2Q5; by sequence model)
- Shewanella sediminis (strain HAW-EB3): ubiE, Ubiquinone/menaquinone biosynthesis C-methyltransferase UbiE (A8G0S7; by sequence model)
- Shewanella sp. (strain ANA-3): ubiE, Ubiquinone/menaquinone biosynthesis C-methyltransferase UbiE (A0L1M4; by sequence model)
- Shewanella sp. (strain MR-4): ubiE, Ubiquinone/menaquinone biosynthesis C-methyltransferase UbiE (Q0HEA1; by sequence model)
- Shewanella sp. (strain MR-7): ubiE, Ubiquinone/menaquinone biosynthesis C-methyltransferase UbiE (Q0HZP7; by sequence model)
- Shewanella sp. (strain W3-18-1): ubiE, Ubiquinone/menaquinone biosynthesis C-methyltransferase UbiE (A1RP78; by sequence model)
- Shewanella woodyi (strain ATCC 51908 / MS32): ubiE, Ubiquinone/menaquinone biosynthesis C-methyltransferase UbiE (B1KR07; by sequence model)
- Shigella boydii serotype 18 (strain CDC 3083-94 / BS512): ubiE, Ubiquinone/menaquinone biosynthesis C-methyltransferase UbiE (B2TVI4; by sequence model)
- Shigella boydii serotype 4 (strain Sb227): ubiE, Ubiquinone/menaquinone biosynthesis C-methyltransferase UbiE (Q31UF3; by sequence model)
- Shigella dysenteriae serotype 1 (strain Sd197): ubiE, Ubiquinone/menaquinone biosynthesis C-methyltransferase UbiE (Q32A11; by sequence model)
- Shigella flexneri: ubiE, Ubiquinone/menaquinone biosynthesis C-methyltransferase UbiE (P0A889; by sequence model)
- Shigella flexneri serotype 5b (strain 8401): ubiE, Ubiquinone/menaquinone biosynthesis C-methyltransferase UbiE (Q0SZ25; by sequence model)
- Shigella sonnei (strain Ss046): ubiE, Ubiquinone/menaquinone biosynthesis C-methyltransferase UbiE (Q3YVD2; by sequence model)
- Shouchella clausii (strain KSM-K16) (Alkalihalobacillus clausii): menG, Demethylmenaquinone methyltransferase (Q5WGT4; by sequence model)
- Sinorhizobium fredii (strain NBRC 101917 / NGR234): ubiE, Ubiquinone/menaquinone biosynthesis C-methyltransferase UbiE (C3MCY6; by sequence model)
- Sinorhizobium medicae (strain WSM419) (Ensifer medicae): ubiE, Ubiquinone/menaquinone biosynthesis C-methyltransferase UbiE (A6UFF7; by sequence model)
- Staphylococcus aureus (strain COL): menG, Demethylmenaquinone methyltransferase (Q5HFV2; by sequence model)
- Staphylococcus aureus (strain JH1): menG, Demethylmenaquinone methyltransferase (A6U1T9; by sequence model)
- Staphylococcus aureus (strain JH9): menG, Demethylmenaquinone methyltransferase (A5ISZ9; by sequence model)
- Staphylococcus aureus (strain MRSA252): menG, Demethylmenaquinone methyltransferase (Q6GGU0; by sequence model)
- Staphylococcus aureus (strain MSSA476): menG, Demethylmenaquinone methyltransferase (Q6G992; by sequence model)
- Staphylococcus aureus (strain MW2): menG, Demethylmenaquinone methyltransferase (P67063; by sequence model)
- Staphylococcus aureus (strain Mu3 / ATCC 700698): menG, Demethylmenaquinone methyltransferase (A7X2H6; by sequence model)
- Staphylococcus aureus (strain Mu50 / ATCC 700699): menG, Demethylmenaquinone methyltransferase (P67061; by sequence model)
- Staphylococcus aureus (strain N315): menG, Demethylmenaquinone methyltransferase (P67062; by sequence model)
- Staphylococcus aureus (strain Newman): menG, Demethylmenaquinone methyltransferase (A6QH20; by sequence model)
- Staphylococcus aureus (strain USA300 / TCH1516): menG, Demethylmenaquinone methyltransferase (A8Z450; by sequence model)
- Staphylococcus aureus (strain bovine RF122 / ET3-1): menG, Demethylmenaquinone methyltransferase (Q2YY85; by sequence model)
- Staphylococcus carnosus (strain TM300): menG, Demethylmenaquinone methyltransferase (B9DNV5; by sequence model)
- Staphylococcus epidermidis (strain ATCC 12228 / FDA PCI 1200): menG, Demethylmenaquinone methyltransferase (Q8CSH9; by sequence model)
- Staphylococcus epidermidis (strain ATCC 35984 / DSM 28319 / BCRC 17069 / CCUG 31568 / BM 3577 / RP62A): menG, Demethylmenaquinone methyltransferase (Q5HP74; by sequence model)
- Staphylococcus haemolyticus (strain JCSC1435): menG, Demethylmenaquinone methyltransferase (Q4L6H3; by sequence model)
- Staphylococcus saprophyticus subsp. saprophyticus (strain ATCC 15305 / DSM 20229 / NCIMB 8711 / NCTC 7292 / S-41): menG, Demethylmenaquinone methyltransferase (Q49XS5; by sequence model)
- Stenotrophomonas maltophilia (strain K279a): ubiE, Ubiquinone/menaquinone biosynthesis C-methyltransferase UbiE (B2FUU6; by sequence model)
- Stenotrophomonas maltophilia (strain R551-3): ubiE, Ubiquinone/menaquinone biosynthesis C-methyltransferase UbiE (B4SJ34; by sequence model)
- Streptomyces avermitilis (strain ATCC 31267 / DSM 46492 / JCM 5070 / NBRC 14893 / NCIMB 12804 / NRRL 8165 / MA-4680): menG, Demethylmenaquinone methyltransferase (Q81ZX2; by sequence model)
- Streptomyces coelicolor (strain ATCC BAA-471 / A3(2) / M145): menG, Demethylmenaquinone methyltransferase (Q9XAP8; by sequence model)
- Streptomyces griseus subsp. griseus (strain JCM 4626 / CBS 651.72 / NBRC 13350 / KCC S-0626 / ISP 5235): menG, Demethylmenaquinone methyltransferase (B1W525; by sequence model)
- Stutzerimonas stutzeri (strain A1501) (Pseudomonas stutzeri): ubiE, Ubiquinone/menaquinone biosynthesis C-methyltransferase UbiE (A4VGE5; by sequence model)
- Symbiobacterium thermophilum (strain DSM 24528 / JCM 14929 / IAM 14863 / T): menG, Demethylmenaquinone methyltransferase (Q67LE6; by sequence model)
- Syntrophotalea carbinolica (strain DSM 2380 / NBRC 103641 / GraBd1) (Pelobacter carbinolicus): ubiE, Ubiquinone/menaquinone biosynthesis C-methyltransferase UbiE (Q3A209; by sequence model)
- Teredinibacter turnerae (strain ATCC 39867 / T7901): ubiE, Ubiquinone/menaquinone biosynthesis C-methyltransferase UbiE (C5BRL2; by sequence model)
- Thermobifida fusca (strain YX): menG, Demethylmenaquinone methyltransferase (Q47LE2; by sequence model)
- Thermotoga maritima (strain ATCC 43589 / DSM 3109 / JCM 10099 / NBRC 100826 / MSB8): menG, Demethylmenaquinone methyltransferase (Q9WZL2; by sequence model)
- Thermus thermophilus (strain ATCC BAA-163 / DSM 7039 / HB27): menG, Demethylmenaquinone methyltransferase (Q72HI4; by sequence model)
- Thiobacillus denitrificans (strain ATCC 25259 / T1): ubiE, Ubiquinone/menaquinone biosynthesis C-methyltransferase UbiE (Q3SM81; by sequence model)
- Tropheryma whipplei (strain TW08/27) (Whipple's bacillus): menG, Demethylmenaquinone methyltransferase (P67065; by sequence model)
- Tropheryma whipplei (strain Twist) (Whipple's bacillus): menG, Demethylmenaquinone methyltransferase (P67064; by sequence model)
- Vibrio campbellii (strain ATCC BAA-1116): ubiE, Ubiquinone/menaquinone biosynthesis C-methyltransferase UbiE (A7MTX1; by sequence model)
- Vibrio cholerae serotype O1 (strain ATCC 39315 / El Tor Inaba N16961): ubiE, Ubiquinone/menaquinone biosynthesis C-methyltransferase UbiE (Q9KVQ6; by sequence model)
- Vibrio cholerae serotype O1 (strain ATCC 39541 / Classical Ogawa 395 / O395): ubiE, Ubiquinone/menaquinone biosynthesis C-methyltransferase UbiE (A5F4E5; by sequence model)
- Vibrio cholerae serotype O1 (strain M66-2): ubiE, Ubiquinone/menaquinone biosynthesis C-methyltransferase UbiE (C3LPS5; by sequence model)
- Vibrio parahaemolyticus serotype O3:K6 (strain RIMD 2210633): ubiE, Ubiquinone/menaquinone biosynthesis C-methyltransferase UbiE (Q87TH4; by sequence model)
- Vibrio vulnificus (strain CMCP6): ubiE, Ubiquinone/menaquinone biosynthesis C-methyltransferase UbiE (Q8DDP9; by sequence model)
- Vibrio vulnificus (strain YJ016): ubiE, Ubiquinone/menaquinone biosynthesis C-methyltransferase UbiE (Q7MQ33; by sequence model)
- Wigglesworthia glossinidia brevipalpis: ubiE, Ubiquinone/menaquinone biosynthesis C-methyltransferase UbiE (Q8D382; by sequence model)
- Wolbachia pipientis wMel: ubiE, Ubiquinone/menaquinone biosynthesis C-methyltransferase UbiE (Q73HZ4; by sequence model)
- Wolbachia sp. subsp. Drosophila simulans (strain wRi): ubiE, Ubiquinone/menaquinone biosynthesis C-methyltransferase UbiE (C0R2Q3; by sequence model)
- Xanthomonas campestris pv. campestris (strain ATCC 33913 / DSM 3586 / NCPPB 528 / LMG 568 / P 25): ubiE, Ubiquinone/menaquinone biosynthesis C-methyltransferase UbiE (Q8P558; by sequence model)
- Xanthomonas citri pv. citri (strain 306): ubiE, Ubiquinone/menaquinone biosynthesis C-methyltransferase UbiE (Q8PPP2; by sequence model)
- Xanthomonas oryzae pv. oryzae (strain MAFF 311018): ubiE, Ubiquinone/menaquinone biosynthesis C-methyltransferase UbiE (Q2NYW4; by sequence model)
- Xylella fastidiosa (strain 9a5c): ubiE, Ubiquinone/menaquinone biosynthesis C-methyltransferase UbiE (Q9PD92; by sequence model)
- Xylella fastidiosa (strain M12): ubiE, Ubiquinone/menaquinone biosynthesis C-methyltransferase UbiE (B0U6V1; by sequence model)
- Xylella fastidiosa (strain M23): ubiE, Ubiquinone/menaquinone biosynthesis C-methyltransferase UbiE (B2IA21; by sequence model)
- Xylella fastidiosa (strain Temecula1 / ATCC 700964): ubiE, Ubiquinone/menaquinone biosynthesis C-methyltransferase UbiE (Q87DI1; by sequence model)
- Yersinia enterocolitica serotype O:8 / biotype 1B (strain NCTC 13174 / 8081): ubiE, Ubiquinone/menaquinone biosynthesis C-methyltransferase UbiE (A1JIF2; by sequence model)
- Yersinia pestis: ubiE, Ubiquinone/menaquinone biosynthesis C-methyltransferase UbiE (Q8D1I3; by sequence model)
- Yersinia pestis (strain Pestoides F): ubiE, Ubiquinone/menaquinone biosynthesis C-methyltransferase UbiE (A4TR39; by sequence model)
- Yersinia pestis bv. Antiqua (strain Angola): ubiE, Ubiquinone/menaquinone biosynthesis C-methyltransferase UbiE (A9R431; by sequence model)
- Yersinia pestis bv. Antiqua (strain Antiqua): ubiE, Ubiquinone/menaquinone biosynthesis C-methyltransferase UbiE (Q1CBG0; by sequence model)
- Yersinia pestis bv. Antiqua (strain Nepal516): ubiE, Ubiquinone/menaquinone biosynthesis C-methyltransferase UbiE (Q1CNB4; by sequence model)
- Yersinia pseudotuberculosis serotype I (strain IP32953): ubiE, Ubiquinone/menaquinone biosynthesis C-methyltransferase UbiE (Q66FT0; by sequence model)
- Yersinia pseudotuberculosis serotype IB (strain PB1/+): ubiE, Ubiquinone/menaquinone biosynthesis C-methyltransferase UbiE (B2K0Y4; by sequence model)
- Yersinia pseudotuberculosis serotype O:1b (strain IP 31758): ubiE, Ubiquinone/menaquinone biosynthesis C-methyltransferase UbiE (A7FDE0; by sequence model)
- Yersinia pseudotuberculosis serotype O:3 (strain YPIII): ubiE, Ubiquinone/menaquinone biosynthesis C-methyltransferase UbiE (B1JP75; by sequence model)
- Zymomonas mobilis subsp. mobilis (strain ATCC 31821 / ZM4 / CP4): ubiE, Ubiquinone/menaquinone biosynthesis C-methyltransferase UbiE (Q9X3X2; by sequence model)

Literature: PMID:9045837, PMID:9139683
